Pathway figure: Downstream effect of short-chain fatty acids (SCFA) occurs with the regulation of MAPK signaling pathway and activation of NFKB through two pathways: 1- activation of receptor FFA2, FFA3 receptors 2- inhibition of HDAC (histone deacetylase)
Paper: Bacterial Natural Compounds with Anti-Inflammatory and Immunomodulatory Properties (Mini Review). Anahita Jenab, et al. Drug Des Devel Ther. 2020;14:3787-3801. PMC7509312, F4

Caption: The downstream effect of short-chain fatty acids (SCFA) occurs with the regulation of MAPK signaling pathway and activation of NF-κB through two pathways: 1- activation of receptor FFA2, FFA3 receptors 2- inhibition of HDAC (histone deacetylase).
